One subsystem of OptFlux repository model iCyj826, a genome-scale metabolic model of an organism that the file does not name: 2 reactions and 1 gene.
The model file names no subsystems; reactions are grouped by the subsystem or pathway that their identifiers have in BiGG, VMH, KEGG or MetaCyc, so a group may be only a fragment of its pathway.

1. squalene mutase (cyclizing), EC 5.4.99.17
   Supraene -> Diploptene  (cytosol)
   Genes: Cyan7822_0123

2. squalene mutase (cyclizing), EC 5.4.99.17
   H2O + Supraene -> 22-Hopanol  (cytosol)
   Genes: Cyan7822_0123

Subsystem: Sesquiterpenoid and triterpenoid biosynthesis